Pathway figure: Treating ARID1A mutated cancers by harnessing synthetic lethality and DNA damage response
Paper: Treating ARID1A mutated cancers by harnessing synthetic lethality and DNA damage response. Jayaprakash Mandal, et al. J Biomed Sci. 2022;29:71. PMC9484255, F4
Text mining of the figure suggests these Homo sapiens genes: ATR, ATM, CGAS, ARID1A
Text mining of the figure suggests these Mus musculus genes: Atr, Atm, Cgas, Arid1a

Caption: Overview of targeting DNA damage response pathway in the context of ARID1A-deficiency (see text for description). Illustration created using Biorender.com
